Organism: Arabidopsis thaliana
Source: PlantGSEA

Genes (200):
AT3G52610, AT3G46430, AT1G68710, GLOX1, AT2G25790, AT1G71410, AT1G16560, AT4G19830, AT3G01820, AT1G72460, AT1G70040, AT3G23170, AT3G20200, AT2G15640, AT3G01620, AT1G22200, NTRA, AT4G33230, AT1G55000, AT4G16040, AT5G28470, AT4G12930, AT1G51915, CYCA3;3, AT5G28010,
AT3G06830, AT1G35490, AT2G16730, AT1G22110, AT5G61710, AT1G03210, HEXO3, GAE4, AT5G02720, MUB2, AT3G24120, AT4G38480, ATCSLA09, AT5G47620, TPPF, AT3G28830, AT5G38760, AT4G08400, PBCP, C2, PGPS2, LYC, AT3G11740, AT1G32220, PPDK,
AT3G03080, QQS, AT4G15980, AT5G39870, AT2G29360, AT3G24530, AT1G44000, AT3G44430, AT4G27980, AT3G62640, COBL11, AT5G25340, AT2G16980, AT3G28980, AT5G07420, AT2G36630, TT10, NCED6, AT3G16310, AT3G15630, UBQ3, AT2G47020, AT1G12120, AT2G19010, AGC1.7,
AT5G18140, AT3G09760, KAO2, AT1G24050, AT2G18180, AT5G43530, PIRL6, AT5G10650, AT5G62750, AT4G00350, CHX14, PDK, AT1G16760, AT1G54070, RPE, AT4G30690, FAD3, AT4G24630, FBA4, SS3, UMAMIT34, AT1G22850, LBD25, MSRA5, AT2G15240,
AT3G10460, AT2G47340, AT3G06150, LCR10, AT5G58110, AT4G33780, PP2C74, AT4G20230, AT5G20390, LSD1, AT1G22800, ACR9, J8, RPS17, AT4G17690, AT1G50290, AT2G45250, AT4G00090, AT5G61360, AT1G72340, NRS/ER, ACA2, AT4G14810, AT5G27980, AT5G52450,
AT3G20530, AT1G15350, AT4G29735, AT4G16745, AT1G63060, AT3G21570, AT2G45610, AT1G27930, BT5, SHW1, AT3G28770, AMK2, LCL1, EDA24, AT5G15110, ACA1, AT1G21070, AT2G10970, AT5G65520, BT2, SIS, AT2G28080, AT2G02970, UMAMIT13, AT4G23490,
AT1G32520, AT4G25780, AT3G58670, ELF4-L4, AT2G46140, AT2G40400, AT4G30310, UNE15, AGL21, AT4G04980, VDAC4, FCLY, AT4G36640, AT1G74320, AT5G27870, AT5G57040, INVH, TYRDC, AT5G57830, AT1G73630, AT3G28780, AT4G31290, AT1G76670, LCR17, AT4G22850,
AT5G66290, SIGC, AT1G06890, AN, AT1G52680, AT2G26850, AT5G20460, SUFE2, AT5G48780, AT3G58510, MS2, GOS11, AT2G37730, AT1G20540, AT3G28810, AT2G29020, AT4G38330, JMT, AT3G11690, AT1G13640, AT3G07870, LCR72, AT3G28840, AT3G56680, CXIP2

Down-regulated in SIV PT v 4hPT (Table S14 PubmedID:19714218)

Gene set: QIN_SIV-PT/4HPT_DN
For successful reproduction in flowering plants, a single-celled pollen tube must rapidly extend through female pistil tissue, locate female gametes, and deliver sperm. Pollen tubes undergo a dramatic transformation while growing in the pistil; they grow faster compared to tubes grown in vitro and become competent to perceive and respond to navigation cues secreted by the pistil. The genes expressed by pollen tubes in response to growth in the pistil have not been characterized. We used a surgical procedure to obtain large quantities of uncontaminated pollen tubes that grew through the pistil and defined their transcriptome by microarray analysis. Importantly, we identify a set of genes that are specifically expressed in pollen tubes in response to their growth in the pistil and are not expressed during other stages of pollen or plant development. We analyzed mutants in 33 pollen tube¨Cexpressed genes using a sensitive series of pollen function assays and demonstrate that seven of these genes are critical for pollen tube growth; two specifically disrupt growth in the pistil. By identifying pollen tube genes induced by the pistil and describing a mutant analysis scheme to understand their function, we lay the founDation for functional genomic analysis of pollen¨Cpistil interactions
Authors: Liming Lai and Xijin Ge
Collection: Literature
